# C1y-C8y:*-*:C1z+C2x+O1a-C8y+C8x+O1a; C1z-C8y:C6a-*:C1y+C2y+O1a-C8y+C8y+O1a
KEGG reaction class RC01327 (atom-type changes at the reaction centre, the different atoms and the matched atoms)

Substrate-product pairs
  2,3-Dihydroxytoluene / 1,2-Dihydroxy-6-methylcyclohexa-3,5-dienecarboxylate
  3-Fluorocatechol / 6-Fluorocyclohexadiene-cis,cis-1,2-diol-1-carboxylate

Reactions
  1,2-Dihydroxy-6-methylcyclohexa-3,5-dienecarboxylate + NAD+ <=> 2,3-Dihydroxytoluene + NADH + CO2 + H+ (R05314)
  6-Fluorocyclohexadiene-cis,cis-1,2-diol-1-carboxylate <=> 3-Fluorocatechol (R08123)

Pathways
  Fluorobenzoate degradation (rn00364)
  Xylene degradation (rn00622)
  Metabolic pathways (rn01100)
  Microbial metabolism in diverse environments (rn01120)
  Degradation of aromatic compounds (rn01220)

Orthologs
  dihydroxycyclohexadiene carboxylate dehydrogenase [EC:1.3.1.25 1.3.1.-] (K05783)
